propiconazole
Pimephales promelas, Comparative Toxicogenomics Database, MeSH C045950

Propiconazole results in increased expression of mRNA:
- CYP11A, CYP17, CYP19A1, CYP1A1, FSHR, STAR (PMID 23339182)

Propiconazole results in decreased expression of mRNA:
- CYP51, FASN, FDPS, HMGCR (PMID 23339182)
